# Bmpr2+Tgfbr1
Organism: Mus musculus

Ligands in cell-cell communication lists:
1. Gdf9 (Growth/differentiation factor 9): listed by LIANA mouse consensus